Caption: Scheme of human leukocyte-dependent SPM formation from AA, EPA and DHA where SPMs with significant formation are highlighted. The 5-LO:12/15-LO pathway is shown in green and the 12/15-LO:5-LO pathway is depicted in red. Inefficient SPM biosynthesis routes are grey colored. GPX, glutathione peroxidase.
Paper: Formation, Signaling and Occurrence of Specialized Pro-Resolving Lipid Mediators—What is the Evidence so far?. Nils Helge Schebb, et al. Front Pharmacol. 2022;13:838782. PMC8924552, F1
Pathway figure: Formation, Signaling and Occurrence of Specialized Pro-Resolving Lipid Mediators—What is the Evidence so far?
